Regulon: PsrA regulon
Species: Burkholderia vietnamiensis G4
Database: RegPrecise 3
Biological process: Fatty acid degradation
Effector: Oleate
Regulator family: TetR
Regulator locus tag: Bcep1808_1501
Regulog: PsrA - Burkholderia
Regulator type: Transcription factor
Regulation mode: repressor
Size: 6 genes in 2 operons
Method: comparative genomics reconstruction; positions are relative to the first gene's start codon

Regulated operons:
- psrA. Site: ATAAAAACAGCCGTTTGAAT at -74 (score 5.3). Genes: psrA (Bcep1808_1501): Transcriptional regulator for fatty acid degradation PsrA, TetR family.
- fabH-fabD-fabG-acpP-fabF. Site: GATCAAACGCGGGTATGATG at -178 (score 5.9). Genes: fabH (Bcep1808_1040): 3-oxoacyl-[acyl-carrier-protein] synthase, KASIII (EC 2.3.1.41); fabD (Bcep1808_1041): Malonyl CoA-acyl carrier protein transacylase (EC 2.3.1.39); fabG (Bcep1808_1042): 3-oxoacyl-[acyl-carrier protein] reductase (EC 1.1.1.100); acpP (Bcep1808_1043): Acyl carrier protein; fabF (Bcep1808_1044): 3-oxoacyl-[acyl-carrier-protein] synthase, KASII (EC 2.3.1.41).
